Pathway: L-methionine biosynthesis via salvage pathway
Organism: Desulfosudis oleivorans (strain DSM 6200 / JCM 39069 / Hxd3) (Desulfococcus oleovorans)

Class: Amino-acid biosynthesis

Sub-pathway: L-methionine from S-methyl-5-thio-alpha-D-ribose 1-phosphate
Step 1 of 6: Methylthioribose-1-phosphate isomerase, gene mtnA (Dole_1306), UniProt A8ZYA5, EC 5.3.1.23
  5-(methylsulfanyl)-alpha-D-ribose 1-phosphate = 5-(methylsulfanyl)-D-ribulose 1-phosphate [RHEA:19989]
  Evidence for the pathway: by sequence model
